Organism: Clostridium botulinum (strain Hall / ATCC 3502 / NCTC 13319 / Type A)

Sub-pathway: D-glyceraldehyde 3-phosphate and glycerone phosphate from D-glucose
Step 2 of 4: Glucose-6-phosphate isomerase, gene pgi (CBO3278), UniProt A5I705, EC 5.3.1.9
  alpha-D-glucose 6-phosphate = beta-D-fructose 6-phosphate [RHEA:11816]
  Location: Cytoplasm
  Evidence for the pathway: by sequence model
Step 3 of 4: ATP-dependent 6-phosphofructokinase, gene pfkA (CBO3373), UniProt A5I798, EC 2.7.1.11
  beta-D-fructose 6-phosphate + ATP = beta-D-fructose 1,6-bisphosphate + ADP + H(+) [RHEA:16109]
  Cofactors: Mg(2+)
  Regulation: Allosterically activated by ADP and other diphosphonucleosides, and allosterically inhibited by phosphoenolpyruvate.
  Location: Cytoplasm
  Function: Catalyzes the phosphorylation of D-fructose 6-phosphate to fructose 1,6-bisphosphate by ATP, the first committing step of glycolysis.
  Evidence for the pathway: by sequence model

Sub-pathway: pyruvate from D-glyceraldehyde 3-phosphate
Step 2 of 5: Phosphoglycerate kinase, gene pgk (CBO0227), UniProt A5HYC0, EC 2.7.2.3
  (2R)-3-phosphoglycerate + ATP = (2R)-3-phospho-glyceroyl phosphate + ADP [RHEA:14801]
  Location: Cytoplasm
  Evidence for the pathway: by sequence model

Pathway: glycolysis (carbohydrate degradation) in Clostridium botulinum (strain Hall / ATCC 3502 / NCTC 13319 / Type A).
